One subsystem of iDPM21RW: Model of Dolosigranulum pigrum 83VPs KB5 (BioModels MODEL2012220003), a genome-scale metabolic model of Dolosigranulum pigrum: 5 reactions and 5 genes.

1. 3-oxoadipyl-CoA thiolase, EC 2.3.1.174, 2.3.1.16
   CoA + 3-Oxoadipyl-CoA -> Acetyl-CoA + Succinyl-CoA  (cytosol)
   Genes: WP_143333907.1
   Rhea 19482, 19483; KEGG R00829; MetaNetX MNXR94967

2. Acetyl-CoA C-acetyltransferase, EC 2.3.1.9
   2 Acetyl-CoA <-> Acetoacetyl-CoA + CoA  (cytosol)
   Genes: WP_143333054.1 or WP_143333907.1
   Rhea 21036, 21037; KEGG R00238; MetaNetX MNXR95194

3. Acetaldehyde dehydrogenase (acetylating), EC 1.2.1.10
   Acetaldehyde + CoA + NAD+ <-> Acetyl-CoA + H+ + NADH  (cytosol)
   Genes: WP_112788999.1 or WP_143333867.1
   Rhea 23288, 23289; KEGG R00228; MetaNetX MNXR95210

4. Benzoate CoA ligase, EC 6.2.1.25
   ATP + CoA + 4 H+ + Benzoate -> AMP + Diphosphate + Benzoyl-CoA  (cytosol)
   Rhea 10133, 10134; KEGG R01422; MetaNetX MNXR96223

5. 3-hydroxyacyl-CoA dehydratase (3-hydroxybutanoyl-CoA), EC 4.2.1.55, 4.2.1.150, 4.2.1.17
   (S)-3-Hydroxybutanoyl-CoA <-> Crotonoyl-CoA + H2O  (cytosol)
   Genes: WP_112778781.1
   Rhea 26561, 26560; KEGG R03026; MetaNetX MNXR97883

Subsystem: Benzoate degradation - Dolosigranulum pigrum